# Oxyapramycin
KEGG compound C17997

Properties
Formula: C21H41N5O12
Exact mass: 555.2752
Mol weight: 555.58

Pathways
Neomycin, kanamycin and gentamicin biosynthesis (map00524)

Cross-references
CAS: 56283-52-4
PubChem: 96024217
